MetaCyc pathway: peptidoglycan biosynthesis III (mycobacteria)

17 reactions in ModelSEED biochemistry, ordered through shared intermediates.

1. rxn00461 | Phosphoenolpyruvate:UDP-N-acetyl-D-glucosamine 1-carboxyvinyl-transferase | UDP-N-acetylglucosamine + Phosphoenolpyruvate <=> Phosphate + UDP-N-acetylglucosamine enolpyruvate | EC 2.5.1.7
2. rxn02285 | UDP-N-acetylmuramate:NADP+ oxidoreductase | NADPH + H+ + UDP-N-acetylglucosamine enolpyruvate => NADP + UDP-MurNAc | EC 1.1.1.158, 1.3.1.98; dG'0 -15.4 +/- 0.4 kcal/mol (eQuilibrator)
3. rxn02286 | UDP-N-acetylmuramate:L-alanine ligase (ADP-forming) | ATP + L-Alanine + UDP-MurNAc <=> ADP + Phosphate + H+ + UDP-N-acetylmuramoyl-L-alanine | EC 6.3.2.8; dG'0 -4.2 +/- 0.6 kcal/mol (eQuilibrator)
4. rxn02008 | UDP-N-acetylmuramoyl-L-alanine:D-glutamate ligase(ADP-forming) | ATP + D-Glutamate + UDP-N-acetylmuramoyl-L-alanine <=> ADP + Phosphate + H+ + UDP-N-acetylmuramoyl-L-alanyl-D-glutamate | EC 6.3.2.9
5. rxn02011 | UDP-N-acetylmuramoyl-L-alanyl-D-glutamate:(L)-meso-2,6-diaminoheptanedioate gamma-ligase (ADP-forming) | ATP + meso-2,6-Diaminopimelate + UDP-N-acetylmuramoyl-L-alanyl-D-glutamate <=> ADP + Phosphate + H+ + UDP-N-acetylmuramoyl-L-alanyl-D-gamma-glutamyl-meso-2-6-diaminopimelate | EC 6.3.2.13; dG'0 -4.9 +/- 0.6 kcal/mol (eQuilibrator)
6. rxn03164 | UDP-N-acetylmuramoyl-L-alanyl-D-glutamyl-meso-2,6-diaminoheptanedioate:D-alanyl-D-alanine ligase(ADP-forming) | ATP + Ala-Ala + UDP-N-acetylmuramoyl-L-alanyl-D-gamma-glutamyl-meso-2-6-diaminopimelate <=> ADP + Phosphate + H+ + UDP-N-acetylmuramoyl-L-alanyl-D-glutamyl-6-carboxy-L-lysyl-D-alanyl- D-alanine | EC 6.3.2.10, 6.3.2.15
7. rxn17510 | Peptidoglycan glycosyltransferase | Bactoprenyl diphosphate => GlcNAc-(1->4)-MurNAc(oyl-L-Ala-gamma-D-Glu-L-Lys-D-Ala-D-Ala)-diphosphoundecaprenol | EC 2.4.1.129
8. rxn40626 | unnamed reaction | Bactoprenyl diphosphate => GlcNAc-(1->4)-MurNAc-pentapeptide-diphosphoundecaprenol | EC 2.4.1.129
9. rxn42156 | unnamed reaction | (nothing) => L-Glutamate | EC 5.1.1.3; dG'0 -164.1 +/- 0.8 kcal/mol (Group contribution)
10. rxn00193 | glutamate racemase | L-Glutamate <=> D-Glutamate | EC 5.1.1.3; dG'0 -0.0 +/- 0.0 kcal/mol (openTECR)
11. rxn00851 | D-alanine:D-alanine ligase (ADP-forming) | ATP + 2 D-Alanine <=> ADP + Phosphate + H+ + Ala-Ala | EC 6.3.2.4
12. rxn39472 | UDP-N-acetylmuramoyl-L-alanyl-D-glutamyl-meso-2,6-diaminoheptanedioate:D-alanyl-D-alanine ligase(ADP-forming) | ATP + Ala-Ala + UDP-N-acetylmuramoyl-L-alanyl-D-gamma-glutamyl-meso-2-6-diaminopimelate <=> ADP + Phosphate + H+ + UDP-N-acetylmuramoyl-L-Ala-D-gamma-Glu-6-carboxy-L-Lys-(D-Ala)2 | dG'0 -5.0 +/- 0.5 kcal/mol (eQuilibrator)
13. rxn21322 | RXN-11028.c | Decaprenol phosphate + UDP-N-acetylmuramoyl-L-Ala-D-gamma-Glu-6-carboxy-L-Lys-(D-Ala)2 <=> UMP + N-acetylmuramoyl-pentapeptide-diphospho-decaprenol | EC 2.7.8.-
14. rxn21323 | RXN-11029.c | UDP-N-acetylglucosamine + N-acetylmuramoyl-pentapeptide-diphospho-decaprenol <=> UDP + H+ + GlcNAc-(1->4)-MurNAc-pentapeptide-diphospho-decaprenol | EC 2.4.1.227
15. rxn21617 | RXN-11301.c | 2 GlcNAc-(1->4)-MurNAc-pentapeptide-diphospho-decaprenol <=> H+ + (2Z,6Z,10Z,14Z,18Z,22Z,26Z,30Z,34E)-Decaprenyl diphosphate + [N-acetylglucosamine-N-acetylmuramoyl-L-alanyl-D-glutamyl-L-lysyl-D-alanyl-D-alanine]2 diphospho-decaprenyl | EC 2.4.1.129
16. rxn21326 | RXN-11030.c | 4 H2O + 2 [N-acetylglucosamine-N-acetylmuramoyl-L-alanyl-D-glutamyl-L-lysyl-D-alanyl-D-alanine]2 diphospho-decaprenyl <=> 4 D-Alanine + (2Z,6Z,10Z,14Z,18Z,22Z,26Z,30Z,34E)-Decaprenyl diphosphate + a peptidoglycan with L,D cross-links  (mycobacteria)
17. rxn21327 | RXN-11031.c | 4 H2O + 2 [N-acetylglucosamine-N-acetylmuramoyl-L-alanyl-D-glutamyl-L-lysyl-D-alanyl-D-alanine]2 diphospho-decaprenyl <=> 4 D-Alanine + (2Z,6Z,10Z,14Z,18Z,22Z,26Z,30Z,34E)-Decaprenyl diphosphate + a peptidoglycan with D,D cross-links  (mycobacteria)

Classes: Peptidoglycan Biosynthesis; Cell Wall Biosynthesis; Cell Structure Biosynthesis

Contains: UDP-N-acetylmuramoyl-pentapeptide biosynthesis I (meso-diaminopimelate containing)